Pathway: ADP-L-glycero-beta-D-manno-heptose biosynthesis
Organism: Escherichia coli (strain K12 / MC4100 / BW2952)

Class: Nucleotide-sugar biosynthesis

Sub-pathway: ADP-L-glycero-beta-D-manno-heptose from D-glycero-beta-D-manno-heptose 7-phosphate
Step 1 of 4: Bifunctional protein HldE, gene hldE (BWG_2763), UniProt C4ZQW9, EC 2.7.1.167, 2.7.7.70
  D-glycero-beta-D-manno-heptose 7-phosphate + ATP = D-glycero-beta-D-manno-heptose 1,7-bisphosphate + ADP + H(+) [RHEA:27473]
  D-glycero-beta-D-manno-heptose 1-phosphate + ATP + H(+) = ADP-D-glycero-beta-D-manno-heptose + diphosphate [RHEA:27465]
  Evidence for the pathway: by sequence model
Step 3 of 4: Bifunctional protein HldE, gene hldE (BWG_2763), UniProt C4ZQW9, EC 2.7.1.167, 2.7.7.70
  D-glycero-beta-D-manno-heptose 7-phosphate + ATP = D-glycero-beta-D-manno-heptose 1,7-bisphosphate + ADP + H(+) [RHEA:27473]
  D-glycero-beta-D-manno-heptose 1-phosphate + ATP + H(+) = ADP-D-glycero-beta-D-manno-heptose + diphosphate [RHEA:27465]
  Function: Catalyzes the phosphorylation of D-glycero-D-manno-heptose 7-phosphate at the C-1 position to selectively form D-glycero-beta-D-manno-heptose-1,7-bisphosphate.
  Function: Catalyzes the ADP transfer from ATP to D-glycero-beta-D-manno-heptose 1-phosphate, yielding ADP-D-glycero-beta-D-manno-heptose.
  Evidence for the pathway: by sequence model
Step 4 of 4: ADP-L-glycero-D-manno-heptose-6-epimerase, gene hldD (BWG_3310), UniProt C4ZXL1, EC 5.1.3.20
  ADP-D-glycero-beta-D-manno-heptose = ADP-L-glycero-beta-D-manno-heptose [RHEA:17577]
  Cofactors: NADP(+)
  Function: Catalyzes the interconversion between ADP-D-glycero-beta-D-manno-heptose and ADP-L-glycero-beta-D-manno-heptose via an epimerization at carbon 6 of the heptose.
  Evidence for the pathway: by sequence model
